Pathway: pyridoxine 5'-phosphate biosynthesis
Organism: Haemophilus influenzae (strain ATCC 51907 / DSM 11121 / KW20 / Rd)

Class: Cofactor biosynthesis

Sub-pathway: pyridoxine 5'-phosphate from D-erythrose 4-phosphate
Step 3 of 5: Phosphoserine aminotransferase, gene serC (HI_1167), UniProt P44336, EC 2.6.1.52
  O-phospho-L-serine + 2-oxoglutarate = 3-phosphooxypyruvate + L-glutamate [RHEA:14329]
  4-(phosphooxy)-L-threonine + 2-oxoglutarate = (R)-3-hydroxy-2-oxo-4-phosphooxybutanoate + L-glutamate [RHEA:16573]
  Cofactors: pyridoxal 5'-phosphate
  Location: Cytoplasm
  Function: Catalyzes the reversible conversion of 3-phosphohydroxypyruvate to phosphoserine and of 3-hydroxy-2-oxo-4-phosphonooxybutanoate to phosphohydroxythreonine.
  Evidence for the pathway: by sequence model
